THEMIS
Organism: Homo sapiens
Identifier: Q8N1K5
Protein name: Protein THEMIS

Regulation collected from pathway and interaction resources:
ZAP70 (Tyrosine-protein kinase ZAP-70) acts on THEMIS [PhosphoSite, iPTMnet; PMID 23460737]
Signalling regulators without a cited paper, each acts on THEMIS: LCK [PhosphoSite, iPTMnet]
FOXP3 (Forkhead box protein P3) regulates transcription of THEMIS [HTRIdb; PMID 20554955]
Phosphorylation at Tyr95 by ZAP70 [PhosphoSite]; LCK [PhosphoSite]
Phosphorylation at Tyr174 by ZAP70 [PhosphoSite]; LCK [PhosphoSite]
Phosphorylation at Tyr353 by ZAP70 [PhosphoSite]; LCK [PhosphoSite]
Phosphorylation at Tyr429 by ZAP70 [PhosphoSite]; LCK [PhosphoSite]
Phosphorylation at Tyr540 by ZAP70 [PhosphoSite]; LCK [PhosphoSite]
Phosphorylation at Tyr541 by ZAP70 [PhosphoSite]; LCK [PhosphoSite]
Binding partners, no direction known: GRB2 [ELM, HINT, IntAct; PMID 23460737, 21189249, 25535246, 28046066, 33961781]

Intercellular roles and location: intracellular